Reaction: reduced [NADPH--hemoprotein reductase] (MNXM1090405) + (4R)-limonene (MNXM1372147) + O2 (MNXM735438) = oxidized [NADPH--hemoprotein reductase] (MNXM1090406) + (1R,5S)-carveol (MNXM1371223) + H2O (WATER)
Not balanced or not checked.
Compounds:
- reduced [NADPH--hemoprotein reductase] (MNXM1090405; rheaG:11964)
- (4R)-limonene (MNXM1372147; chebi:15382), C10H16, charge 0, SMILES C=C(C)[C@H]1CC=C(C)CC1
- O2 (MNXM735438; chebi:15379), O2, charge 0, SMILES O=O
- oxidized [NADPH--hemoprotein reductase] (MNXM1090406; rheaG:11965)
- (1R,5S)-carveol (MNXM1371223; chebi:15388), C10H16O, charge 0, SMILES C=C(C)[C@H]1CC=C(C)[C@H](O)C1
- H2O (WATER; mnx:WATER), H2O, charge 0, SMILES [H]O[H]

The same reaction in each source database:
- Rhea: (4R)-limonene + reduced [NADPH--hemoprotein reductase] + O2 = (1R,5S)-carveol + oxidized [NADPH--hemoprotein reductase] + H2O + H(+)

Names: (R)-limonene 6-monooxygenase
EC numbers: 1.14.14.53 ((R)-limonene 6-monooxygenase)
Source identifiers: Rhea 18957
MetaNetX MNXR165989
